Organism: Sinorhizobium meliloti 1021
Source: RegPrecise 3
Regulator type: Transcription factor
Regulation mode: activator
Size: 13 genes in 4 operons
Method: comparative genomics reconstruction; positions are relative to the first gene's start codon

Regulated operons:
Operon nifB-fdxN-nifT
  Site: TGTCGGAAGTCCGACA at -130 (score 5.4)
  nifB (SMa0814): Nitrogenase FeMo-cofactor synthesis FeS core scaffold and assembly protein NifB
  fdxN (SMa0811): 4Fe-4S ferredoxin, nitrogenase-associated
  nifT (SMa0810): Nitrogen fixation protein NifT
Operon fixB-fixA-fixC-fixX
  Site: TGTCGGCCCCTCGACA at -244 (score 4.9)
  fixB (SMa0822): Electron transfer flavoprotein, beta subunit
  fixA (SMa0819): Electron transfer flavoprotein, alpha subunit
  fixC (SMa0817): Electron-transferring-flavoprotein dehydrogenase
  fixX (SMa0816): Ferredoxin-like protein, FixX
Operon orf110-nifN
  Site: TGTCAGGTCCGCGACA at -194 (score 5.1)
  orf110 (SMa0872): Hypothetical protein ORF 110
  nifN (SMa0873): Nitrogenase FeMo-cofactor scaffold and assembly protein NifN
Operon nifH-nifD-nifK-nifE
  Site: TGTCGGCTTAGCGACA at -192 (score 5)
  nifH (SMa0825): Nitrogenase (molybdenum-iron) reductase and maturation protein NifH
  nifD (SMa0827): Nitrogenase (molybdenum-iron) alpha chain (EC 1.18.6.1)
  nifK (SMa0829): Nitrogenase (molybdenum-iron) beta chain (EC 1.18.6.1)
  nifE (SMa0830): Nitrogenase FeMo-cofactor scaffold and assembly protein NifE

Regulon: NifA regulon
Biological process: Nitrogen fixation
Regulator family: Fis
Regulator locus tag: SMa0815
Regulog: NifA - Rhizobiales
